Pathway figure: Egfr signaling pathway in dorsal follicle cell fate determination
Paper: Down-regulation of transcription factor CF2 by Drosophila Ras/MAP kinase signaling in oogenesis: cytoplasmic retention and degradation. Ekaterina Yu. Mantrova, et al. Genes Dev. 1998 Apr 15;12(8):1166-1175. PMC316720, F6
Text mining of the figure suggests these Drosophila melanogaster genes: rho, pnt, Cf2, Raf, ras, Egfr, grk, sqd, orb, spir, capu

Caption: A model for the Egfr signaling pathway in dorsal follicle cell fate determination. In mid-oogenesis, grk gene product is sequestered to the anterodorsal region of the oocyte, aided by gene functions such as fs(1)K10, sqd, spir, capu, orb, etc. Grk acts across the oocyte membrane and activates the Egfr on the neighboring follicle cells. See text for other details on the resulting signaling events.
